iECO103_1326: penicillin breakdown
Organism: Escherichia coli O103:H2 str. 12009
3 reactions and 5 genes.

1. 6 aminopenicillanic acid transport via outer membrane porin (6APAt1)
   6 Aminopenicillanic acid [extracellular space] ⇌ 6 Aminopenicillanic acid [periplasm]
   Genes: phoE or ompF or ompN or ompC

2. Penicillin Amidase (PENAM), EC 3.5.1.11
   H2O + Penicillin G ⇌ 6 Aminopenicillanic acid + Phenylacetic acid  (periplasm)
   Genes: ECO103_5123

3. Penicillin transport via outer membrane porin (PENGt1)
   Penicillin G [extracellular space] ⇌ Penicillin G [periplasm]
   Genes: phoE or ompF or ompN or ompC